TRNA-queuosine biosynthesis in Zymomonas mobilis subsp. mobilis (strain ATCC 31821 / ZM4 / CP4)

Class: tRNA modification

Member: S-adenosylmethionine:tRNA ribosyltransferase-isomerase, gene queA (ZMO0852), UniProt Q5NP84, EC 2.4.99.17
  7-aminomethyl-7-carbaguanosine(34) in tRNA + S-adenosyl-L-methionine = epoxyqueuosine(34) in tRNA + adenine + L-methionine + 2 H(+) [RHEA:32155]
  Location: Cytoplasm
  Evidence for the pathway: by sequence model
Member: NADPH-dependent 7-cyano-7-deazaguanine reductase, gene queF (ZMO0326), UniProt Q5NQQ4, EC 1.7.1.13
  7-aminomethyl-7-carbaguanine + 2 NADP(+) = 7-cyano-7-carbaguanine + 2 NADPH + 3 H(+) [RHEA:13409]
  Location: Cytoplasm
  Function: Catalyzes the NADPH-dependent reduction of 7-cyano-7-deazaguanine (preQ0) to 7-aminomethyl-7-deazaguanine (preQ1).
  Evidence for the pathway: by sequence model
Member: Queuine tRNA-ribosyltransferase, gene tgt (ZMO0363), UniProt P28720, EC 2.4.2.29
  7-aminomethyl-7-carbaguanine + guanosine(34) in tRNA = 7-aminomethyl-7-carbaguanosine(34) in tRNA + guanine [RHEA:24104] PMID:7665516
  Cofactors: Zn(2+)
  Evidence for the pathway: curator inference (PMID:7665516)
